Reaction: Acyl-[acyl-carrier protein] + O-(2-Acyl-sn-glycero-3-phospho)-ethanolamine <-> Holo-[acyl-carrier protein] + O-(1-beta-Acyl-2-acyl-sn-glycero-3-phospho)ethanolamine (SABIO-RK)
Pathways: Glycerophospholipid metabolism
KEGG Reaction: R04864